Tetrahydrofuran degradation pathway (EAWAG Biocatalysis/Biodegradation Database)

Tetrahydrofuran (THF) is one of the most polar ethers and is a widely used solvent for polar reagents. Since THF is very soluble in water and has a relatively low boiling point, signficant amounts are often released into the environment, causing contamination problems. Tetrahydrofuran is not considered to be readily degradable, and concerns of environmental contamination have been raised.
Bernhardt and Diekmann (1991) performed studied the pathway for tetrahydrofuran degradation by Rhodococcus ruber DSM 44190. The pathway shown below is hypothetical. Not all intermediates (e.g. 2-hydroxytetrahydrofuran) were detected. In fact, the isomerization of 2-hydroxytetrahydrofuran might occur spontaneously and not require an enzyme. However, degradation experiments using the same organism were performed with a similar compound, 2,5-dimethyltetrahydrofuran (Bock, C., Kroppenstedt, R.M., and Diekmann, H., 1996, Appl Microbiol Biotechnol. 45:408-410), and those data support the proposed tetrahydrofuran pathway. Thiemer et al. (2003) characterized the pathway in Pseudonocardia sp. strain K1. This strain only uses the left pathway branch.
Organisms known to start this pathway: Pseudonocardia sp. K1; Rhodococcus opacus.

Reactions in order from the starting compound:
1. tetrahydrofuran hydroxylase (EC 1.14.13.-): Tetrahydrofuran (C1CCOC1) + O2 + NADH + H+ => 2-Hydroxytetrahydrofuran (OC1CCCO1) + H2O + NAD+; rule bt0073: 2-unsubstituted Cyclic ether to 2-Hydroxy cyclic ether; reference: Thiemer B, Andreesen JR, Schrader T. Arch Microbiol (2003) 179(4): 266-77.
2. 2-hydroxytetrahydrofuran dehydrogenase (EC 1.1.-.-): 2-Hydroxytetrahydrofuran (OC1CCCO1) => Butyrolactone (O=C1CCCO1) + 2H+ + 2e-; rule bt0002: secondary Alcohol to Ketone; reference: Bernhardt D, Diekmann H. Appl Microbiol Biotechnol (1991) 36(1): 120-3.
3. 2-hydroxytetrahydrofuran isomerase (EC 5.3.99.-): 2-Hydroxytetrahydrofuran (OC1CCCO1) => 4-Hydroxybutyraldehyde (OCCCC=O); rule bt0434: Hemiacetal to Alcohol + Aldehyde; reference: Bernhardt D, Diekmann H. Appl Microbiol Biotechnol (1991) 36(1): 120-3.
4. butyrolactone hydrolase (EC 3.1.1.-): Butyrolactone (O=C1CCCO1) + H2O => 4-Hydroxybutanoate (OCCCC([O-])=O); rule bt0024: Lactone to Hydroxycarboxylate; reference: Curragh H, Flynn O, Larkin MJ, Stafford TM, Hamilton JT, Harper DB. Microbiology (1994) 140 ( Pt 6): 1433-42.
5. 4-hydroxybutaraldehyde dehydrogenase (EC 1.2.-.-): 4-Hydroxybutyraldehyde (OCCCC=O) + H2O => 4-Hydroxybutanoate (OCCCC([O-])=O) + 2H+ + 2e-; rule bt0003: Aldehyde to Carboxylate; reference: Bernhardt D, Diekmann H. Appl Microbiol Biotechnol (1991) 36(1): 120-3.

Text map:
                          Tetrahydrofuran
                        Rhodococcus opacus
                   Pseudonocardia sp. strain K1
                                |
                                | tetrahydrofuran
                                | hydroxylase
                                |
                                v
                     2-Hydroxytetrahydrofuran
                             /   (only Rhodococcus)
                 2-hydroxy- /        \ 2-hydroxy-
           tetrahydrofuran /          \ tetrahydrofuran
            dehydrogenase /            \ isomerase
                         v              v
               Butyrolactone    +    4-Hydroxybutaraldehyde
                          \            /
             butyrolactone \          / 4-hydroxy-
                  hydrolase \        / butaraldehyde
                             \      / dehydrogenase
                              v    v
                       4-Hydroxybutanoate
                                |
                                |
                                |
                                v
                           Intermediary
                            Metabolism
                              (KEGG)